Relations of Homo sapiens 2-phosphonatoglycolate(3-) in Recon X, through Pathway Commons
Pathway Commons derived these pairs by rule from the database's reactions. Any PMIDs belong to those reactions, and may not test the pair.

2-phosphonatoglycolate(3-) is used to produce glycolate [PMID 2164460, 6290284].